MNXR170050: reaction in the MetaNetX namespace

Reaction: UDP + H(+) + 5alpha-dihydrotestosterone 17-O-[beta-D-glucuronosyl-(1->2)-glucuronate] = UDP-alpha-D-glucuronate + 5alpha-dihydrotestosterone 17-O-(beta-D-glucuronate)
Mass and charge balanced.
Compounds:
- UDP (MNXM1102128; chebi:58223), C9H11N2O12P2, charge -3, SMILES O=C1C=CN([C@@H]2O[C@H](COP(=O)([O-])OP(=O)([O-])[O-])[C@@H](O)[C@H]2O)C(=O)N1
- H(+) (MNXM1; mnx:PROTON), H, charge 1, SMILES [H+]
- 5alpha-dihydrotestosterone 17-O-[beta-D-glucuronosyl-(1->2)-glucuronate] (MNXM745102; chebi:136916), C31H44O14, charge -2, SMILES C[C@]12CCC(=O)C[C@@H]1CC[C@@H]1[C@@H]2CC[C@]2(C)[C@@H](O[C@@H]3O[C@H](C(=O)[O-])[C@@H](O)[C@H](O)[C@H]3O[C@@H]3O[C@H](C(=O)[O-])[C@@H](O)[C@H](O)[C@H]3O)CC[C@@H]12
- UDP-alpha-D-glucuronate (MNXM1104890; chebi:58052), C15H19N2O18P2, charge -3, SMILES O=C1C=CN([C@@H]2O[C@H](COP(=O)([O-])OP(=O)([O-])O[C@H]3O[C@H](C(=O)[O-])[C@@H](O)[C@H](O)[C@H]3O)[C@@H](O)[C@H]2O)C(=O)N1
- 5alpha-dihydrotestosterone 17-O-(beta-D-glucuronate) (MNXM488079; chebi:136914), C25H37O8, charge -1, SMILES C[C@]12CCC(=O)C[C@@H]1CC[C@@H]1[C@@H]2CC[C@]2(C)[C@@H](O[C@@H]3O[C@H](C(=O)[O-])[C@@H](O)[C@H](O)[C@H]3O)CC[C@@H]12

The same reaction in each source database:
- Rhea 53388: 5alpha-dihydrotestosterone 17-O-(beta-D-glucuronate) + UDP-alpha-D-glucuronate = 5alpha-dihydrotestosterone 17-O-[beta-D-glucuronosyl-(1->2)-glucuronate] + UDP + H(+)
